# NrtR - Rhizobiales

Organism: Rhizobiales
Source: RegPrecise 3
Regulator type: Transcription factor
Regulation mode: repressor
Genomes: Bradyrhizobium sp. BTAi1 (3 genes); Rhizobium etli CFN 42 (3 genes)
Most common sites: TTAGTTGTACTGTCCAACTTA, TTAGTTGTCGTGACACACTTA, TAAGTGTGTCACGACAACTAA, TAAGTTGGACAGTACAACTAA, TTAGTGTAAATCTTCAACTAA, TTAGTTGACATTTCTCACTAA

Regulated gene orthologs, most conserved first:
- nrtX (NrtR-regulated hypothetical OrfX, Band 7 protein domain): 2 of 2 genomes (BBta_5114, RHE_PF00026)
- nrtY (NrtR-regulated hypothetical OrfY, PpnK-type ATP-NAD kinase domain): 2 of 2 genomes (BBta_5115, RHE_PF00025)
- nrtR (Nudix-related transcriptional regulator NrtR): 2 of 2 genomes (BBta_5113, RHE_PF00027)

Biological process: NAD biosynthesis
Effector: Adenosine diphosphate ribose
Regulator family: NrtR
